A human signalling or metabolic network element (an asterisk marks a variant)

Definition
EML4-ALK -> JAK3 -> STAT3,STAT5

Steps
(1) EML4-ALK (ALK*) activates JAK3.
(2) JAK3 activates STAT3,STAT5 (STAT3, STAT5A, STAT5B).

Variants
* 238v1 (EML4-ALK)  EML4-ALK fusion
* 238v2 (EML4-ALK)  First generation TKI-resistant ALK1 mutation

Genes
* ALK; ALK receptor tyrosine kinase (GeneID 238)
* JAK3; Janus kinase 3 (GeneID 3718)
* STAT3; signal transducer and activator of transcription 3 (GeneID 6774)
* STAT5A; signal transducer and activator of transcription 5A (GeneID 6776)
* STAT5B; signal transducer and activator of transcription 5B (GeneID 6777)

This network is EML4-ALK fusion kinase to Jak-STAT signaling pathway.
KEGG network element N00105, Homo sapiens
Type: Variant

Network maps
* Non-small cell lung cancer (nt06266)
* JAK-STAT signaling (cancer) (nt06219)

Pathways
* Non-small cell lung cancer (hsa05223)

Diseases
* Non-small cell lung cancer (H00014)

References
* Roskoski R Jr. Anaplastic lymphoma kinase (ALK): structure, oncogenic activation, and pharmacological inhibition. Pharmacol Res 68:68-94 (2013) doi:10.1016/j.phrs.2012.11.007
* Solomon B et al. Current status of targeted therapy for anaplastic lymphoma kinase-rearranged non-small cell lung cancer. Clin Pharmacol Ther 95:15-23 (2014) doi:10.1038/clpt.2013.200
